Relations of Homo sapiens ABCD1 in Comparative Toxicogenomics Database, through Pathway Commons

ABCD1 is affected by 2-palmitoylglycerol [PMID 37199045]; 4,4'-sulfonyldiphenol [PMID 34186270]; Bisphenol B [PMID 34186270]; N(alpha)-methyl-L-tryptophan [PMID 31054353]; acrylamide [PMID 32763439]; aristolochic acid A [PMID 33212167]; bisphenol A [PMID 34186270]; bisphenol F [PMID 34186270]; cadmium atom [PMID 35301059]; cisplatin [PMID 27392435, 27594783]; dicrotophos [PMID 28302478]; disodium selenite [PMID 18175754]; doxorubicin [PMID 29803840]; gold molecular entity [PMID 34973136]; methotrexate [PMID 17400583]; paracetamol [PMID 22230336]; potassium chromate [PMID 22714537]; ribonucleotide; silicon dioxide [PMID 34973136]; sunitinib [PMID 31533062]; titanium dioxide [PMID 34973136]; urethane [PMID 28818685]; zidovudine [PMID 24292225].